Left side:
- 2'-O-methyladenosine [cordysinin B]: CHEBI:69426; formula C11H15N5O4, charge 0
- 2-oxoglutarate [2-oxoglutarate(2−)]: CHEBI:16810; formula C5H4O5, charge -2; SMILES O=C([O-])CCC(=O)C(=O)[O-]
- O2 [dioxygen]: CHEBI:15379; formula O2, charge 0; SMILES O=O
Right side:
- adenosine: CHEBI:16335; formula C10H13N5O4, charge 0; SMILES Nc1ncnc2c1ncn2[C@@H]1O[C@H](CO)[C@@H](O)[C@H]1O
- formaldehyde: CHEBI:16842; formula CH2O, charge 0; SMILES C=O
- succinate [succinate(2−)]: CHEBI:30031; formula C4H4O4, charge -2; SMILES O=C([O-])CCC(=O)[O-]
- CO2 [carbon dioxide]: CHEBI:16526; formula CO2, charge 0; SMILES O=C=O
Status: approved, chemically balanced.

Literature: PMID:41404801

These participants make up RHEA:88687: 2'-O-methyladenosine + 2-oxoglutarate + O2 = adenosine + formaldehyde + succinate + CO2
